Complex: SNARE complex (Snap25, Stx3, Syt1, Vamp2)
Organism: Rattus norvegicus
Source: CORUM 5.0

Subunits:
- Snap25
- Stx3
- Syt1
- Vamp2